The rationale for Janus kinase inhibitors for the treatment of spondyloarthritis
The rationale for Janus kinase inhibitors for the treatment of spondyloarthritis. Douglas J Veale, et al. Rheumatology (Oxford). 2019 Feb;58(2):197-205. PMC6343466, F1

Innate and adaptive immune responses in the initiation and perpetuation of SpAThe JAK pathway sits at the crossroads of both key innate and adaptive immune cell populations that are thought to be important in SpA pathogenesis. The tissue-specific targets of SpA-related disease, including the skeleton, skin and gut, interact with diverse innate immune cells to maintain tissue homeostasis. Although SpA is immunologically heterogeneous, there is strong evidence for adaptive immune responses that could be due to autoantigens or to other antigens that breech tissue barriers. JAK: Janus kinase; Tc: cytotoxic T cell; Th: T helper; TYK: tyrosine kinase.

Candidate Homo sapiens genes, from OCR of the figure and alias matching: JAK3, JAK1, JAK2, TK2, TYK2
